Subunit: SYCE3
Organism: Homo sapiens

Complexes listed under this subunit:
- Synaptonemal_complex: SYCE3, SYCP1, SYCE2, SYCP3, SYCE1, SYCP2, TEX12 [ComplexPortal, SIGNOR; PMID 27142324, 34373646, 14755292; PDB:6yqf]